ERG3 (SGD:S000004046)
Organism: Saccharomyces cerevisiae S288C
Type: Gene Ontology causal activity model

Annotated activities:
- ERG3 has C-5 sterol desaturase activity [direct assay: PMID 34600]
- ERG3 acts in ergosterol biosynthetic process [mutant phenotype: PMID 1864507]
Other statements:
- ERG3 (located in endoplasmic reticulum lumen) [direct assay: PMID 21737688]
- ERG3 (located in endoplasmic reticulum) [high throughput direct assay: PMID 14562095]